Pathway figure: The Expression of stlA in Photorhabdus luminescens Is Controlled by Nutrient Limitation
Paper: The Expression of stlA in Photorhabdus luminescens Is Controlled by Nutrient Limitation. Lea Lango-Scholey, et al. PLoS One. 2013;8(11):e82152. PMC3838401, F6
Candidate Homo sapiens genes, from OCR of the figure and alias matching: RPSA, LRP1, PTPRA, MVP, MORF4, HCA1, CACNA1A

Caption: The expression of stlA is increased in response to nutrient limitation and we have identified 3 nutrient-associated regulators that all affect stlA expression. TyrR is required for stlA expression whilst σS and Lrp are needed for normal levels of stlA expression. Lrp also affects the levels of BCFA in the cell, presumably through a regulatory affect on bkd expression. The BarA/UvrY two-component pathway contributes to the post-transcriptional regulation of stlA expression, as described in the text. ST: 3’-5’-dihydroxy-4-isopropylstilbene; Phe: phenylalanine; CA: cinnamic acid; Leu: leucine; Bkd: branched-chain α-ketoacid dehydrogenase; BCFA: branched-chain fatty acids; IV-CoA: isovaleryl-CoA.
